Methionine Metabolism in Homo sapiens
Subsystem of Bordbar2011_TissueSpecific-Myocyte_MetablicNetwork (BioModels MODEL1111070002), a genome-scale metabolic model of Homo sapiens. It holds 4 reactions and 9 genes.

reaction | equation | compartment | EC | gene rule | PMID
AHC: adenosylhomocysteinase | S-Adenosyl-L-homocysteine + H2O <-> Adenosine + L-Homocysteine | cytoplasm | - | NM_006621.3 or NM_015328.1 or NM_000687.1 | -
CYSTS: cystathionine b-synthase | L-Homocysteine + L-Serine -> L-Cystathionine + H2O | cytoplasm | 4.2.1.22 | NM_000071.1 | -
METS: methionine synthase | 5-Methyltetrahydrofolate + L-Homocysteine -> H+ + L-Methionine + 5,6,7,8-Tetrahydrofolate | cytoplasm | 2.1.1.13 | NM_000254.1 | -
METAT: methionine adenosyltransferase | ATP + H2O + L-Methionine -> S-Adenosyl-L-methionine + Phosphate + Diphosphate | cytoplasm | 2.5.1.6 | (NM_005911.4 and NM_013283.3) or (NM_005911.4 and NM_182796.1) or NM_000429.2 | -